A biochemical reaction

Equation:
2 Formate + NAD+ + 2 Oxidized ferredoxin <=> 2 CO2 + NADH + H+ + 2 Reduced ferredoxin

Compounds:
* NAD+ (C00003, C21H28N7O14P2)
* NADH (C00004, C21H29N7O14P2)
* CO2 (C00011, CO2)
* Formate (C00058, CH2O2)
* H+ (C00080, H)
* Reduced ferredoxin (C00138)
* Oxidized ferredoxin (C00139)

Substrate-product pairs:
* CO2 / Formate (RC02796)

The reaction described above: formate:NAD+, ferredoxin oxidoreductase
KEGG reaction R11818

Enzymes:
* formate dehydrogenase (NAD+, ferredoxin) (EC 1.17.1.11)

Cross-references:
* RHEA: 46955
